Curated chemical-gene interactions, Comparative Toxicogenomics Database
Organism: Sus scrofa

Interactions in context:
- the compound inhibits the reaction [Aldosterone results in increased activity of NFE2L2 protein] (PMID 24512358)

Effects on cell and tissue processes:
- the compound inhibits the reaction [Cyclosporine results in increased protein modification process], in Kidney Tubules, Proximal, Cell Line (PMID 12695417)

Compound: diphenyleneiodonium (MeSH C007517)
